Curated chemical-gene interactions, Comparative Toxicogenomics Database
Organism: Papio

Interactions in context:
- [the compound results in decreased activity of ABAT protein] inhibits the reaction [Cocaine results in increased abundance of Dopamine] (PMID 9723781)

Compound: Vigabatrin (MeSH D020888)
